Reaction: 6,8a-Seco-6,8a-deoxy-5-oxoavermectin ''1b'' aglycone + NADPH + Oxygen <=> 5-Oxoavermectin ''1b'' aglycone + NADP+ + H2O
KEGG reaction R06470

## Equation
6,8a-Seco-6,8a-deoxy-5-oxoavermectin ''1b'' aglycone + NADPH + Oxygen <=> 5-Oxoavermectin ''1b'' aglycone + NADP+ + H2O

## Compounds
* H2O (C00001, H2O)
* NADPH (C00005, C21H30N7O17P3)
* NADP+ (C00006, C21H29N7O17P3)
* Oxygen (C00007, O2)
* 6,8a-Seco-6,8a-deoxy-5-oxoavermectin ''1b'' aglycone (C11961, C33H46O7)
* 5-Oxoavermectin ''1b'' aglycone (C11962, C33H44O8)

## Substrate-product pairs
* NADPH / NADP+ (RC00001)
* 6,8a-Seco-6,8a-deoxy-5-oxoavermectin ''1b'' aglycone / 5-Oxoavermectin ''1b'' aglycone (RC01527)

## Pathways
* Biosynthesis of 12-, 14- and 16-membered macrolides (map00522)
* Metabolic pathways (map01100)
* Biosynthesis of secondary metabolites (map01110)

## Modules
* Avermectin biosynthesis, 2-methylbutanoyl-CoA/isobutyryl-CoA => 6,8a-Seco-6,8a-deoxy-5-oxoavermectin 1a/1b aglycone => avermectin A1a/B1a/A1b/B1b (M00777)

## Enzymes
* (EC 1.14.-.-)

## Orthologs
* cytochrome P450 hydroxylase (aveE, CYP171A, K14372)

## Comment
* cytochrome P450 hydroxylase,AveE
